znfl1k (ZFIN:ZDB-GENE-110131-2)
GO-CAM causal activity model. Organism: Danio rerio.

Annotated activities:
- ZDB-GENE-110131-2 acts causally upstream of or within hindbrain development [PMID 30472261]